Curated chemical-gene interactions, Comparative Toxicogenomics Database
Organism: Homo sapiens

Interactions in context:
- MAOA protein affects the metabolism of the compound (PMID 15946989)

Compound: Catecholamines (MeSH D002395)
